Protein glutamate (cpd11711) in ModelSEED biochemistry

formula C6H7N2O4R2, charge -1, mass 173.0; SMILES *NC(=O)[C@H](CCC(=O)[O-])NC(*)=O

Synonyms: Protein L-glutamate

KEGG C00614

Formed in:
- H2O + Protein glutamine <=> NH3 + Protein glutamate (rxn06194, EC 3.5.1.44)
- H2O + Protein glutamate methyl ester <=> H+ + Methanol + Protein glutamate (rxn06196, EC 3.1.1.61)
Consumed in:
- S-Adenosyl-L-methionine + Protein glutamate <=> S-Adenosyl-homocysteine + Protein glutamate methyl ester (rxn06195, EC 2.1.1.80)